MNXR103005: Phospholipase A2 (phosphatidylglycerol, n-C14:1) (periplasm)

Reaction: (9E)-tetradecenoic acid + 1-Acyl-sn-glycero-3-phosphoglycerol (n-C14:1) = Phosphatidylglycerol (ditetradec-7-enoyl, n-C14:1) + H2O
Mass and charge balanced.

The same reaction in each source database:
- BiGG PLIPA2G141pp (Phospholipase A2 (phosphatidylglycerol, n-C14:1) (periplasm)): 1-Acyl-sn-glycero-3-phosphoglycerol (n-C14:1) + H+ + Tetradecenoate (n-C14:1) = H2O H2O + Phosphatidylglycerol (ditetradec-7-enoyl, n-C14:1)
